Relations of Homo sapiens FBP1 in Comparative Toxicogenomics Database, through Pathway Commons
Gene-to-gene relations here were derived automatically, often by joining two papers through a shared chemical. They need not mean that one gene acts on the other.

FBP1 changes the state of PARP1 [PMID 28624442].
FBP1 controls expression of BCL2 [PMID 28624442]; BCL2L1 [PMID 28624442]; CASP3 [PMID 28624442]; CASP9 [PMID 28624442]; CDKN1A [PMID 28624442]; JUN [PMID 28624442]; NOTCH1 [PMID 28624442]; SOD2 [PMID 28624442].
FBP1 is affected by 1-naphthyl isothiocyanate [PMID 27344345]; 17beta-estradiol [PMID 19619570, 19698761, 21185374]; 2,3,7,8-tetrachlorodibenzodioxine [PMID 16120747, 18796159, 19619570]; 5-aza-2'-deoxycytidine [PMID 18938139, 22039417]; Aflatoxin B2 alpha [PMID 30157460]; Arsenic Trioxide [PMID 19128835, 25419056]; Lactic Acid [PMID 30851411]; O-methyleugenol [PMID 32234424]; S-(1,2-dichlorovinyl)-L-cysteine [PMID 35811015]; aflatoxin B1 [PMID 19770486, 27153756, 32234424]; all-trans-retinoic acid [PMID 15498508, 16788091, 23724009, 33167477]; apigenin [PMID 18331776]; benzo[a]pyrene [PMID 27901495, 30157460, 32234424]; benzo[e]pyrene [PMID 30157460]; bisphenol A [PMID 25181051, 31121516, 34947998]; calcitriol [PMID 26485663]; chlorpromazine [PMID 27344345]; chrysin [PMID 18331776]; copper(II) sulfate [PMID 19549813]; cyclosporin A [PMID 27344345]; glycidyl methacrylate [PMID 36641056]; isotretinoin [PMID 20436886]; kaempferol [PMID 18331776]; lipopolysaccharide [PMID 35811015]; luteolin [PMID 18331776].
FBP1 is affected by methapyrilene [PMID 30157460]; myricetin [PMID 18331776]; obeticholic acid [PMID 27939613]; quercetin [PMID 18331776]; sodium arsenite [PMID 24866292, 34032870]; sodium dichromate [PMID 28624442]; succimer [PMID 26378955]; tamibarotene [PMID 15498508]; thapsigargin [PMID 22378314]; trichostatin A [PMID 18938139]; tunicamycin [PMID 17127020, 22378314]; valproic acid [PMID 24935251, 29154799, 29501571]; vanillin; vorinostat [PMID 20543569].